GcbA (gcbA, PA4843)

Organism: Pseudomonas aeruginosa PAO1
Location: Cytoplasmic
General function: phosphorelay signal transduction system, positive regulation of single-species biofilm formation on inanimate substrate, positive regulation of cell adhesion involved in single-species biofilm formation, negative regulation of bacterial-type flagellum-dependent cell motility, response to L-glutamate
Specific function: diguanylate cyclase activity, diguanylate cyclase activity, diguanylate cyclase activity

Gene Ontology:
Function: diguanylate cyclase activity; diguanylate cyclase activity; diguanylate cyclase activity
Process: phosphorelay signal transduction system; positive regulation of single-species biofilm formation on inanimate substrate; positive regulation of cell adhesion involved in single-species biofilm formation; negative regulation of bacterial-type flagellum-dependent cell motility; response to L-glutamate